EC 2.3.2.17: N-acetylmuramoyl-L-alanyl-D-glutamyl-L-lysyl-(N6-glycyl)-D-alanyl-D-alanine-diphosphoundecaprenyl-N-acetylglucosamine:glycine glycyltransferase (BRENDA)
Reaction: MurNAc-L-Ala-D-isoglutaminyl-L-Lys-(N6-Gly)-D-Ala-D-Ala-diphospho-ditrans,octacis-undecaprenyl-GlcNAc + 2 glycyl-tRNAGly = MurNAc-L-Ala-D-isoglutaminyl-L-Lys-(N6-tri-Gly)-D-Ala-D-Ala-diphospho-ditrans,octacis-undecaprenyl-GlcNAc + 2 tRNAGly
Class: Transferases > Acyltransferases > Aminoacyltransferases
Synonyms: FemA
KEGG pathways: Peptidoglycan biosynthesis
MetaCyc pathways: peptidoglycan cross-bridge biosynthesis I (S. aureus)

Protein in Staphylococcus aureus: studied in [Johnson 1995, Tschierske 1997, Maidhof 1991, Ehlert 1997, Ton-That 1998, Rohrer 2003, Berger-Bachi 1989, Schneider 2004]; methicillin-resistant strain [Li 2008]; femA (P0A0A5) [Benson 2002, Jarick 2018]; femA (D4N2Z4) (clinical isolates MRSA252, SA 1306, SA 1326, SA 1552 and SA 4666) [Giannouli 2010]
Substrates and products in Staphylococcus aureus: N-acetylmuramoyl-L-alanyl-D-isoglutaminyl-L-lysyl-(N6-glycyl)-D-alanyl-D-alanine-diphosphoundecaprenyl-N-acetylglucosamine + 2 glycyl-tRNA -> N-acetylmuramoyl-L-alanyl-D-isoglutaminyl-L-lysyl-(N6-triglycyl)-D-alanyl-D-alanine-diphosphoundecaprenyl-N-acetylglucosamine + 2 tRNA (i.e. lipid II-Gly. Enzyme is specific for lipid II-Gly as acceptor) [Schneider 2004]
Metals and ions in Staphylococcus aureus: Mg2+ (required) [Jarick 2018]; Mn2+ (required) [Jarick 2018]
Function in Staphylococcus aureus: metabolism (all investigated strains, either methicillin-resistant or susceptible, express FemA during the exponential growth phase in varying amounts. In the stationary phase, the FemA content is diminished. Strains in which FemA is inactivated by insertion of Tn551 into the control region of the FemAB operon still express about 10% of the protein compared to their parent strains. Tn551 insertion in the middle of the femB gene does not affect the FemA expression) [Johnson 1995]; physiological function (femA mutants leading to truncated proteins still produce intact FemB while exhibiting a phenotype identical to femAB double mutants, such as same muropeptide pattern. FemA is essential for the addition of glycine residues 2 and 3 only to the staphylococcal interpeptide bridge) [Ehlert 1997]; physiological function (surface protein is linked to tri- and monoglycyl cross-bridges of peptidoglycan isolated from femB and femA mutant staphylococci, respectively. No surface protein is found linked directly to the epsilon-amino group of lysyl within the cell wall of a femAX strain. Peptidoglycan analysis of a femAB mutant strain reveals the presence of pentaglycyl, tetraglycyl-monoseryl, and monoglycyl as well as small amounts of triglycyl cross-bridges. Analysis of anchor peptides shows that surface proteins are mostly linked to tetraglycylmonoseryl as well as pentaglycyl. The sortase activity of Staphylococcus aureus prefers cross-bridges containing five residues, but altered cell-wall cross-bridges can be linked to the COOH-terminal end of surface proteins) [Ton-That 1998]; physiological function (expression levels of femA in methicillin-sensitive, low-level methicillin-resistant and high-level methicillin-resistant Staphylococcus aureus are 0.035%-29.91%, 0.055%-310% and 13.88-5500%, respectively. EMSA detects a signal shift in 57 high-level methicillin-resistant isolates but not in four low-level methicillin-resistant and four methicillin-sensitive strains. Expression of femA in high-level methicillin-resistant non-beta-lactamase-producing strains is higher than in low-level methicilln-resistant and methicillin-sensitive strains) [Li 2008]; physiological function (FemA is needed for cell growth in the presence of beta-lactam antibiotics, it has no influence on the synthesis of the low affinity, additional penicillin-binding protein PBP2' encoded by mec and known to be essential for cell wall synthesis in the presence of inhibitory concentrations of methicillin) [Berger-Bachi 1989]
Function in Staphylococcus aureus: physiological function (FemA catalyzes the second step in the synthesis of the pentaglycine interpeptide bridge crosslinking different glycan strands in Staphylococcus aureus. FemX adds the first glycine residue to MurNAc-L-Ala-D-Glu-(N6-Gly)L-Lys-D-Ala-D-Ala-diphosphoundecaprenyl-M-acetylglucosamine, i.e. lipid II. Addition of glycine residues 2, 3 and glycine residues 4, 5 is catalyzed by enzymes FemA and FemB, respectively. None of the FemABX enzymes requires the presence of one or two of the other Fem proteins for activity, rather, bridge formation is delayed in an in vitro system when all 3 enzymes are present) [Schneider 2004]; malfunction (decreased expression of the femA gene leads to reduced methicillin resistance) [Giannouli 2010]; malfunction (a femA deletion leads to accumulation of monoglycine which decreases the interpeptide cross-linking in the peptidoglycan (PGN) sacculus as compared to wild-type cells) [Jarick 2018]; metabolism (kinase Stk and phosphatase Stp modulate cell wall synthesis and cell division at several levels. Enzyme FemA interacts with the eukaryotic-like serine/threonine kinase Stk, but is not phosphorylated by it, while the lipid II:glycine glycyltransferase FemX can be phosphorylated by the Ser/Thr kinase Stk in vitro. The cognate phosphatase Stp dephosphorylates these phosphorylation sites. Stk interacts with FemA/B and other cell wall synthesis and cell division proteins, but Stk does not phosphorylate FemA and FemB. Interaction network of Stk, Stp and FemX/A/B proteins among cell wall synthesis and cell division proteins as determined by bacterial two-hybrid analysis, overview) [Jarick 2018]; physiological function (the bacterial cell envelope is essential for survival and pathogenicity. It forms a barrier against environmental stresses and contributes to virulence and antibiotic resistance. The cell wall of Gram-positive bacteria is composed of a multi-layered mesh of cross-linked peptidoglycan (PGN). PGN consists of chains of repeating disaccharide units comprising N-acetylglucosamine (GlcNAc) and N-acetylmuramic acid (MurNAc). The lactoyl group of MurNAc is supplemented with a penta stem peptide (L-Ala-D-isoGlu-L-Lys-D-Ala-D-Ala). The staphylococcal PGN polysaccharide chains are highly cross-linked via interpeptide bridges of five glycyl residues protruding from the L-lysine of the stem-peptides4. These interpeptide bridges are synthesized by the FemX/A/B enzymes. These non-ribosomal peptidyl-transferases use glycyltRNAs to sequentially add five glycine's to the PGN-lysyl side chain of lipid II. FemX adds the first glycyl unit, FemA the second and third unit, and FemB adds the fourth and fifth glycyl unit to complete the pentaglycine-bridge. Enzyme FemA interacts with the eukaryotic-like serine/threonine kinase Stk, but is not phosphorylated by it. FemA and FemB interact with Stk and with cell wall synthesis enzymes (MurG, Pbp1, Pbp2), Mgt, LytH, RodA, FtsW and cell division proteins (DivIB, DivIC, EzrA). FemA and FemB interact with each other and also form homodimers, which is not the case for FemX. In contrast to FemX, the subsequent enzymes FemA or FemB are non-essential) [Jarick 2018]
Expression in Staphylococcus aureus: femA gene expression is not upregulated in oxacillin susceptible methicillin-resistant OS-MRSA strains compared to low- and high-level methicillin-resistant MRSA control strains [Giannouli 2010]
Localisation in Staphylococcus aureus: cytoplasm [Johnson 1995]
Variants in Staphylococcus aureus: the lysostaphin immunity factor Lif is not able to complement lack of FemA by inserting serine for glycine in the side chain. Methicillin resistance, which depends on functional FemA and FemB, is neither complemented by Lif [Tschierske 1997]; analysis of several related methicillin-resistant, methicillin-susceptible, and TnS51 insertionally inactivated femA mutants. All mutants have a reduced peptidoglycan glycine content compared to that of related femA parent strains. Additional effects of femA inactivation and the subsequent decrease in peptidoglycan-associated glycine are reduced digestion of peptidoglycan by recombinant lysostaphin, unaltered digestion of peptidoglycan by Chalaropsis B-muramidase, reduced cell wall turnover, reduced whole-cell autolysis, and increased sensitivity towards beta-lactam antibiotics. The peptidoglycan-associated glycine content of a femA::Tn5Sl methicillin-susceptible strain is restored concomitantly with the methicillin resistance to a level almost equal to that of its femA4 methicillin-resistant parent strain by introduction of a plasmid encoding femA [Maidhof 1991]; in strains carrying mutations of FemA, femAB, or the femAX genes, the sorting reaction of surface proteins is significantly slowed. Strains carrying mutations in the fem genes display a decreased rate of surface protein precursor cleavage as compared with the wildtype strains, suggesting that the altered cross-bridges slow the anchoring of surface proteins [Ton-That 1998]
Subunits in Staphylococcus aureus: dimer (2 * 49400, SDS-PAGE) [Rohrer 2003]; proteins FemA and FemB form homo- and heterodimers in vitro [Rohrer 2003]; x *48000, SDS-PAGE, x * 50600, calculated [Berger-Bachi 1989]; homodimer [Jarick 2018]
Molecular weight in Staphylococcus aureus: 49400 Da (2 * 49400, SDS-PAGE) [Rohrer 2003]; 89300 Da (gel filtration) [Rohrer 2003]; 50600 Da (x *48000, SDS-PAGE, x * 50600, calculated) [Berger-Bachi 1989]
pH optimum in Staphylococcus aureus: 7.5 (assay at) [Jarick 2018]
Temperature optimum in Staphylococcus aureus: 37 °C (assay at) [Jarick 2018]
Crystal structure in Staphylococcus aureus: to 2.1 A resolution. The FemA structure reveals a unique organization of several known protein folds involved in peptide and tRNA binding. The surface of the protein reveals an L-shaped channel suitable for a peptidoglycan substrate [Benson 2002]
Cloning in Staphylococcus aureus: expression as His-tagged protein in Escherichia coli [Schneider 2004]; gene femA, recombinant expression of N-terminally polyHis-tagged enzyme FemA in Escherichia coli strain BL21(DE3) [Jarick 2018]
Purification in Staphylococcus aureus: recombinant N-terminally polyHis-tagged enzyme FemA from Escherichia coli strain BL21(DE3) by nickel affinity chromatography, dialysis, and ultrafiltration [Jarick 2018]
Application in Staphylococcus aureus: medicine (in 40 methicillin-susceptible and 6 resistant clinical isolates of Staphylococcus aureus, the FemA content or its affinity to the antibodies is reduced compared to laboratory parent strains. In susceptible strains, an additional protein of higher molecular weight, present in large quantities, is also able to bind the FemA antibodies. Such a protein is also present in methicillin-resistant isolates, although it is not as pronounced as in the susceptible strains) [Johnson 1995]; medicine (expression levels of femA in methicillin-sensitive, low-level methicillin-resistant and high-level methicillin-resistant Staphylococcus aureus are 0.035%-29.91%, 0.055%-310% and 13.88-5500%, respectively. EMSA detects a signal shift in 57 high-level methicillin-resistant isolates but not in four low-level methicillin-resistant and four methicillin-sensitive strains. Expression of femA in high-level methicillin-resistant non-beta-lactamase-producing strains is higher than in low-level methicilln-resistant and methicillin-sensitive strains) [Li 2008]
Names used in Staphylococcus aureus: FemA [Johnson 1995, Schneider 2004, Giannouli 2010, Jarick 2018]

Protein in Staphylococcus epidermidis: femA (P95734) [Alborn 1996]
Subunits in Staphylococcus epidermidis: x * 49564, calculated [Alborn 1996]
Molecular weight in Staphylococcus epidermidis: 49564 Da (x * 49564, calculated) [Alborn 1996]
pI in Staphylococcus epidermidis: 8.5 (calculated) [Alborn 1996]
Cloning in Staphylococcus epidermidis: expression in Escherichia coli [Alborn 1996]

Protein in Staphylococcus saprophyticus: studied in [Vannuffel 1999]
Subunits in Staphylococcus saprophyticus: x * 49092, calculated [Vannuffel 1999]
Molecular weight in Staphylococcus saprophyticus: 49092 Da (x * 49092, calculated) [Vannuffel 1999]
Application in Staphylococcus saprophyticus: analysis (definition of a consensus sequence of the femA gene and analysis of interspecies variations for staphylococci species-specific identification) [Vannuffel 1999]

Protein in Staphylococcus hominis: studied in [Vannuffel 1999]
Subunits in Staphylococcus hominis: x * 49369, calculated [Vannuffel 1999]
Molecular weight in Staphylococcus hominis: 49369 Da (x * 49369, calculated) [Vannuffel 1999]

References:
[Johnson 1995] Johnson, S.; Kruger, D.; Labischinski, H. FemA of Staphylococcus aureus: isolation and immunodetection (1995), FEMS Microbiol. Lett., 132, 221-228.
[Tschierske 1997] Tschierske, M.; Ehlert, K.; Stranden, A.M.; Berger-Bachi, B. Lif, the lysostaphin immunity factor, complements FemB in staphylococcal peptidoglycan interpeptide bridge formation (1997), FEMS Microbiol. Lett., 153, 261-264.
[Alborn 1996] Alborn, W.E., Jr.; Hoskins, J.; Unal, S.; Flokowitsch, J.E.; Hayes, C.A.; Dotzlaf, J.E.; Yeh, W.K.; Skatrud, P.L. Cloning and characterization of femA and femB from Staphylococcus epidermidis (1996), Gene, 180, 177-181.
[Maidhof 1991] Maidhof, H.; Reinicke, B.; Blumel, P.; Berger-Bachi, B.; Labischinski, H. femA, Which encodes a factor essential for expression of methicillin resistance, affects glycine content of peptidoglycan in methicillin-resistant and methicillin-susceptible Staphylococcus aureus strains (1991), J. Bacteriol., 173, 3507-3513.
[Ehlert 1997] Ehlert, K.; Schroder, W.; Labischinski, H. Specificities of FemA and FemB for different glycine residues: FemB cannot substitute for FemA in staphylococcal peptidoglycan pentaglycine side chain formation (1997), J. Bacteriol., 179, 7573-7576.
[Ton-That 1998] Ton-That, H.; Labischinski, H.; Berger-Bachi, B.; Schneewind, O. Anchor structure of staphylococcal surface proteins. III. Role of the FemA, FemB, and FemX factors in anchoring surface proteins to the bacterial cell wall (1998), J. Biol. Chem., 273, 29143-29149.
[Li 2008] Li, X.; Xiong, Y.; Fan, X.; Zhong, Z.; Feng, P.; Tang, H.; Zhou, T. A study of the regulating gene of femA from methicillin-resistant Staphylococcus aureus clinical isolates (2008), J. Int. Med. Res., 36, 420-433.
[Rohrer 2003] Rohrer, S.; Berger-Bachi, B. Application of a bacterial two-hybrid system for the analysis of protein-protein interactions between FemABX family proteins (2003), Microbiology, 149, 2733-2738.
[Berger-Bachi 1989] Berger-Bachi, B.; Barberis-Maino, L.; Strassle, A.; Kayser, F.H. FemA, a host-mediated factor essential for methicillin resistance in Staphylococcus aureus: molecular cloning and characterization (1989), Mol. Gen. Genet., 219, 263-269.
[Schneider 2004] Schneider, T.; Senn, M.M.; Berger-Bachi, B.; Tossi, A.; Sahl, H.G.; Wiedemann, I. In vitro assembly of a complete, pentaglycine interpeptide bridge containing cell wall precursor (lipid II-Gly5) of Staphylococcus aureus (2004), Mol. Microbiol., 53, 675-685.
[Vannuffel 1999] Vannuffel, P.; Heusterspreute, M.; Bouyer, M.; Vandercam, B.; Philippe, M.; Gala, J.L. Molecular characterization of femA from Staphylococcus hominis and Staphylococcus saprophyticus, and femA-based discrimination of staphylococcal species (1999), Res. Microbiol., 150, 129-141.
[Benson 2002] Benson, T.E.; Prince, D.B.; Mutchler, V.T.; Curry, K.A.; Ho, A.M.; Sarver, R.W.; Hagadorn, J.C.; Choi, G.H.; Garlick, R.L. X-ray crystal structure of Staphylococcus aureus FemA (2002), Structure, 10, 1107-1115.
[Giannouli 2010] Giannouli, S.; Labrou, M.; Kyritsis, A.; Ikonomidis, A.; Pournaras, S.; Stathopoulos, C.; Tsakris, A. Detection of mutations in the FemXAB protein family in oxacillin-susceptible mecA-positive Staphylococcus aureus clinical isolates (2010), J. Antimicrob. Chemother., 65, 626-633.
[Jarick 2018] Jarick, M.; Bertsche, U.; Stahl, M.; Schultz, D.; Methling, K.; Lalk, M.; Stigloher, C.; Steger, M.; Schlosser, A.; Ohlsen, K. The serine/threonine kinase Stk and the phosphatase Stp regulate cell wall synthesis in Staphylococcus aureus (2018), Sci. Rep., 8, 13693 .